Organism: Homo sapiens

Regulation collected from pathway and interaction resources:
E2F4 (Transcription factor E2F4) regulates transcription of [this gene product] [HTRIdb; PMID 17531812]

Intercellular roles and location: intracellular, transmembrane

Target: C6orf136
Identifier: Q5SQH8
Protein name: Uncharacterized protein C6orf136